Cystathionine β-synthase
Class: enzyme
Family: Hydrogen sulphide synthesis
Genes: human CBS; mouse Cbs; rat Cbs

Ligands:
- Approved drug: benserazide (inhibitor, inhibition; pIC50 4.5; human; PMID 27521834)
- aminooxyacetic acid (inhibitor, inhibition, non-selective; pIC50 5.1; human; PMID 23488457)